MNXR198900: Feruloyl coenzyme A synthetase AMP forming

Reaction: diphosphate (MNXM11) + caffeoyl-CoA (MNXM1369520) + AMP (MNXM728294) = (E)-caffeate (MNXM1370997) + 4 H(+) (MNXM1) + ATP (MNXM3) + CoA (MNXM727276)
Mass and charge balanced.
Compounds:
- diphosphate (MNXM11; chebi:33019), HO7P2, charge -3, SMILES [H]OP(=O)([O-])OP(=O)([O-])[O-]
- caffeoyl-CoA (MNXM1369520; chebi:15518), C30H42N7O19P3S, charge 0, SMILES CC(C)(COP(=O)(O)OP(=O)(O)OC[C@H]1O[C@@H](N2C=NC3=C2N=CN=C3N)[C@H](O)[C@@H]1OP(=O)(O)O)[C@@H](O)C(=O)NCCC(=O)NCCSC(=O)C=CC1=CC=C(O)C(O)=C1
- AMP (MNXM728294; chebi:456215), C10H12N5O7P, charge -2, SMILES NC1=NC=NC2=C1N=CN2[C@@H]1O[C@H](COP(=O)([O-])[O-])[C@@H](O)[C@H]1O
- (E)-caffeate (MNXM1370997; chebi:57770), C9H7O4, charge -1, SMILES O=C([O-])/C=C/C1=CC(O)=C(O)C=C1
- H(+) (MNXM1; mnx:PROTON), H, charge 1, SMILES [H+]
- ATP (MNXM3; chebi:30616), C10H12N5O13P3, charge -4, SMILES NC1=NC=NC2=C1N=CN2[C@@H]1O[C@H](COP(=O)([O-])OP(=O)([O-])OP(=O)([O-])[O-])[C@@H](O)[C@H]1O
- CoA (MNXM727276; chebi:57287), C21H32N7O16P3S, charge -4, SMILES CC(C)(COP(=O)([O-])OP(=O)([O-])OC[C@H]1O[C@@H](N2C=NC3=C2N=CN=C3N)[C@H](O)[C@@H]1OP(=O)([O-])[O-])[C@@H](O)C(=O)NCCC(=O)NCCS
EC numbers: 6.2.1.12 (4-coumarate--CoA ligase)

The same reaction in each source database:
- BiGG CAFFCOA (Feruloyl coenzyme A synthetase AMP forming): AMP C10H12N5O7P + Diphosphate + Caffeoyl-CoA = ATP C10H12N5O13P3 + Coenzyme A + 3,4-Dihydroxy-trans-cinnamate
- SABIO-RK 1996: ATP + Coenzyme A + 3,4-Dihydroxy-trans-cinnamate = Diphosphate + AMP + Caffeoyl-CoA
